Type: protein
Organism: Homo sapiens

Targets:
1. [this protein] up-regulates the activity of GNA12 by binding. PMID 35302493
2. [this protein] up-regulates the activity of GNA14 by binding. PMID 31160049, PMID 35302493
3. [this protein] up-regulates the activity of GNA15 by binding. PMID 35302493
4. [this protein] up-regulates the activity of GNAI1 by binding. PMID 31160049, PMID 35302493
5. [this protein] up-regulates the activity of GNAI2 by binding. PMID 35302493
6. [this protein] up-regulates the activity of GNAI3 by binding. PMID 31160049
7. [this protein] up-regulates the activity of GNAO1 by binding. PMID 35302493, PMID 37742189
8. [this protein] up-regulates the activity of GNAQ by binding. PMID 35302493
9. [this protein] up-regulates the activity of GNAZ by binding. PMID 35302493

Regulator: SSTR2
Identifier: P30874
Protein name: Somatostatin receptor type 2